MNXR171220: reaction in the MetaNetX namespace

Reaction: NADH + (1R,2R,3R)-prephytoene diphosphate + H(+) = diphosphate + all-trans-lycopaoctaene + NAD(+)
Mass and charge balanced.
Compounds:
- NADH (MNXM10; chebi:57945), C21H27N7O14P2, charge -2, SMILES NC(=O)C1=CN([C@@H]2O[C@H](COP(=O)([O-])OP(=O)([O-])OC[C@H]3O[C@@H](N4C=NC5=C4N=CN=C5N)[C@H](O)[C@@H]3O)[C@@H](O)[C@H]2O)C=CC1
- (1R,2R,3R)-prephytoene diphosphate (MNXM1363927; chebi:58011), C40H65O7P2, charge -3, SMILES CC(C)=CCC/C(C)=C/CC/C(C)=C/CC/C(C)=C/[C@@H]1[C@@H](COP(=O)([O-])OP(=O)([O-])[O-])[C@]1(C)CC/C=C(\C)CC/C=C(\C)CCC=C(C)C
- H(+) (MNXM1; mnx:PROTON), H, charge 1, SMILES [H+]
- diphosphate (MNXM11; chebi:33019), HO7P2, charge -3, SMILES [H]OP(=O)([O-])OP(=O)([O-])[O-]
- all-trans-lycopaoctaene (MNXM746759; chebi:142538), C40H66, charge 0, SMILES CC(C)=CCC/C(C)=C/CC/C(C)=C/CC/C(C)=C/CC/C=C(\C)CC/C=C(\C)CC/C=C(\C)CCC=C(C)C
- NAD(+) (MNXM8; chebi:57540), C21H26N7O14P2, charge -1, SMILES NC(=O)C1=CC=C[N+]([C@@H]2O[C@H](COP(=O)([O-])OP(=O)([O-])OC[C@H]3O[C@@H](N4C=NC5=C4N=CN=C5N)[C@H](O)[C@@H]3O)[C@@H](O)[C@H]2O)=C1

The same reaction in each source database:
- Rhea 58940: (1R,2R,3R)-prephytoene diphosphate + NADH + H(+) = all-trans-lycopaoctaene + diphosphate + NAD(+)
